Caption: Enriched pathway visualization with KEGG Mapper Color. DEG-mapped pathway visualization presented that DEGs were mainly involved in “Signal transduction metabolism”, such as the PI3K/Akt, JAK/STAT, and Notch signaling pathways, and were specifically enriched in “PI3K/Akt signaling pathway”. All pathways were directed towards “Sustained Angiogenesis”, “Evading Apoptosis”, and “Proliferation”.
Paper: Immune Pathway and Gene Database (IMPAGT) Revealed the Immune Dysregulation Dynamics and Overactivation of the PI3K/Akt Pathway in Tumor Buddings of Cervical Cancer. Yeseul Choi, et al. Curr Issues Mol Biol. 2022 Nov;44(11):5139-5152. PMC9688570, F3
Pathway figure: Immune Pathway and Gene Database (IMPAGT) Revealed the Immune Dysregulation Dynamics and Overactivation of the PI3K/Akt Pathway in Tumor Buddings of Cervical Cancer
